MNXR196614: reaction in the MetaNetX namespace

Reaction: L-alanine + L-proline + lysergic acid + L-phenylalanine + Acceptor = a reduced two electron carrier + ergotamine + 3 H2O
Not balanced or not checked.
Compounds:
- L-alanine (MNXM1105732; chebi:57972), C3H7NO2, charge 0, SMILES C[C@H]([NH3+])C(=O)[O-]
- L-proline (MNXM114; chebi:60039), C5H9NO2, charge 0, SMILES O=C([O-])[C@@H]1CCC[NH2+]1
- lysergic acid (MNXM738780; chebi:6604), C16H16N2O2, charge 0, SMILES CN1C[C@H](C(=O)O)C=C2C3=CC=CC4=C3C(=CN4)C[C@H]21
- L-phenylalanine (MNXM741664; chebi:58095), C9H11NO2, charge 0, SMILES [NH3+][C@@H](CC1=CC=CC=C1)C(=O)[O-]
- Acceptor (MNXM8975; keggC:C00028)
- a reduced two electron carrier (MNXM36; metacycM:Donor-H2), H4*, charge 0, SMILES [H][*]([H])([H])[H]
- ergotamine (MNXM731772; chebi:64318), C33H35N5O5, charge 0, SMILES CN1C[C@H](C(=O)N[C@]2(C)O[C@@]3(O)[C@@H]4CCCN4C(=O)[C@H](CC4=CC=CC=C4)N3C2=O)C=C2C3=C4C(=CNC4=CC=C3)C[C@H]21
- H2O (WATER; mnx:WATER), H2O, charge 0, SMILES [H]O[H]

The same reaction in each source database:
- ModelSEED rxn45262: L-Alanine + L-Phenylalanine + H+ + L-Proline + Lysergic acid + Acceptor = 3 H2O + Ergotamine + Donor-H2
